Curated chemical-gene interactions, Comparative Toxicogenomics Database
Organism: Rattus norvegicus

Effects on cell and tissue processes:
- the compound metabolite results in increased cell death, in Hepatocytes, Cells, Cultured (PMID 9285037)
- Proadifen inhibits the reaction [bis(4-nitrophenyl)phosphate promotes the reaction [the compound metabolite results in increased cell death]], in Hepatocytes, Cells, Cultured (PMID 9285037)
- bis(4-nitrophenyl)phosphate promotes the reaction [the compound metabolite results in increased membrane lipid catabolic process], in Hepatocytes, Cells, Cultured (PMID 9285037)
- bis(4-nitrophenyl)phosphate promotes the reaction [the compound metabolite results in increased membrane lipid catabolic process], in Microsomes (PMID 9285037)
- Dexamethasone promotes the reaction [the compound metabolite results in increased membrane lipid catabolic process], in Microsomes (PMID 9285037)
- the compound metabolite results in increased membrane lipid catabolic process, in Hepatocytes, Cells, Cultured (PMID 9285037)
- Proadifen inhibits the reaction [bis(4-nitrophenyl)phosphate promotes the reaction [the compound metabolite results in increased membrane lipid catabolic process]], in Hepatocytes, Cells, Cultured (PMID 9285037)

Compound: isoprothiolane (MeSH C023889)
